spermidine dicoumaroyl transferase
Rhea reaction RHEA:45180

Enzyme classification: EC 2.3.1.249, spermidine dicoumaroyl transferase
Equation: 2 (E)-4-coumaroyl-CoA + spermidine = N(1),N(8)-bis(coumaroyl)-spermidine + 2 CoA + 2 H(+)
Left side:
- 2 x (E)-4-coumaroyl-CoA [trans-4-coumaroyl-CoA(4−)]: CHEBI:85008; formula C30H38N7O18P3S, charge -4; SMILES CC(C)(COP(=O)([O-])OP(=O)([O-])OC[C@H]1O[C@@H](n2cnc3c(N)ncnc32)[C@H](O)[C@@H]1OP(=O)([O-])[O-])[C@@H](O)C(=O)NCCC(=O)NCCSC(=O)/C=C/c1ccc(O)cc1
- spermidine [spermidine(3+)]: CHEBI:57834; formula C7H22N3, charge 3; SMILES [NH3+]CCCC[NH2+]CCC[NH3+]
Right side:
- N(1),N(8)-bis(coumaroyl)-spermidine [N1,N8-bis(coumaroyl)spermidine(1+)]: CHEBI:85007; formula C25H32N3O4, charge 1; SMILES O=C(/C=C/c1ccc(O)cc1)NCCCC[NH2+]CCCNC(=O)/C=C/c1ccc(O)cc1
- 2 x CoA [coenzyme A(4−)]: CHEBI:57287; formula C21H32N7O16P3S, charge -4; SMILES CC(C)(COP(=O)([O-])OP(=O)([O-])OC[C@H]1O[C@@H](n2cnc3c(N)ncnc32)[C@H](O)[C@@H]1OP(=O)([O-])[O-])[C@@H](O)C(=O)NCCC(=O)NCCS
- 2 x H(+) [hydron]: CHEBI:15378; formula H, charge 1; SMILES [H+]
Reaction SMILES (left to right): CC(C)(COP(=O)([O-])OP(=O)([O-])OC[C@H]1O[C@@H](N2C=NC3=C2N=CN=C3N)[C@H](O)[C@@H]1OP(=O)([O-])[O-])[C@@H](O)C(=O)NCCC(=O)NCCSC(=O)/C=C/C1=CC=C(O)C=C1.CC(C)(COP(=O)([O-])OP(=O)([O-])OC[C@H]1O[C@@H](N2C=NC3=C2N=CN=C3N)[C@H](O)[C@@H]1OP(=O)([O-])[O-])[C@@H](O)C(=O)NCCC(=O)NCCSC(=O)/C=C/C1=CC=C(O)C=C1.[NH3+]CCCC[NH2+]CCC[NH3+]>>O=C(/C=C/C1=CC=C(O)C=C1)NCCCC[NH2+]CCCNC(=O)/C=C/C1=CC=C(O)C=C1.CC(C)(COP(=O)([O-])OP(=O)([O-])OC[C@H]1O[C@@H](N2C=NC3=C2N=CN=C3N)[C@H](O)[C@@H]1OP(=O)([O-])[O-])[C@@H](O)C(=O)NCCC(=O)NCCS.CC(C)(COP(=O)([O-])OP(=O)([O-])OC[C@H]1O[C@@H](N2C=NC3=C2N=CN=C3N)[C@H](O)[C@@H]1OP(=O)([O-])[O-])[C@@H](O)C(=O)NCCC(=O)NCCS.[H+].[H+]
Status: approved, chemically balanced.
Cross-references: KEGG R11200; MetaCyc RXN-16473

Enzymes curated in Swiss-Prot (1 proteins, 1 organisms):
- Arabidopsis thaliana (Mouse-ear cress): SCT, Spermidine coumaroyl-CoA acyltransferase (Q8GYW8; experimental; PMID:19168716)

Literature: PMID:19168716
